coelenterazine h dioxetanone (cpd37795) in ModelSEED biochemistry

formula C26H21N3O4, charge 0; SMILES O=C1OOC1(Cc1ccccc1)Nc1ncc(-c2ccc(O)cc2)nc1Cc1ccccc1; InChIKey SPOLSUBPKBTDTA-UHFFFAOYSA-N

Synonyms: 4-benzyl-4-{[3-benzyl-5-(4-hydroxyphenyl)pyrazin-2-yl]amino}-1,2-dioxetan-3-one

ChEBI 138063

Formed in:
- O2 + Renilla luciferin => coelenterazine h dioxetanone (rxn53636)
Consumed in:
- coelenterazine h dioxetanone => CO2 + Oxidized Renilla luciferin (rxn53637)